Organism: Homo sapiens

Complexes listed under this subunit:
1. [this subunit] [Guide2Pharma; PMID 11162621, 14691055, 18488139, 20002100, 12702704, 26582739, 27237973, 21718304, 17115071, 11266181, 18599270, 12208495, 10498827, 12606634, 22550093, 9491897]

Subunit: HCRT